Reaction: NADH (MNXM10) + 10-methyl-trans-undec-2-enoyl-ACP (MNXM8005) = 10-methyl-undecanoyl-ACP (MNXM8006) + NAD(+) (MNXM8)
Not balanced or not checked.
Compounds:
- NADH (MNXM10; chebi:57945), C21H27N7O14P2, charge -2, SMILES NC(=O)C1=CN([C@@H]2O[C@H](COP(=O)([O-])OP(=O)([O-])OC[C@H]3O[C@@H](N4C=NC5=C4N=CN=C5N)[C@H](O)[C@@H]3O)[C@@H](O)[C@H]2O)C=CC1
- 10-methyl-trans-undec-2-enoyl-ACP (MNXM8005; seedM:cpd11560)
- 10-methyl-undecanoyl-ACP (MNXM8006; seedM:cpd11561)
- NAD(+) (MNXM8; chebi:57540), C21H26N7O14P2, charge -1, SMILES NC(=O)C1=CC=C[N+]([C@@H]2O[C@H](COP(=O)([O-])OP(=O)([O-])OC[C@H]3O[C@@H](N4C=NC5=C4N=CN=C5N)[C@H](O)[C@@H]3O)[C@@H](O)[C@H]2O)=C1

The same reaction in each source database:
- ModelSEED: NADH + H+ + 10-methyl-trans-undec-2-enoyl-ACP = NAD + 10-methyl-undecanoyl-ACP

Names: 10-methyl-trans-undec-2-enoyl-ACP:NAD+ oxidoreductase (A-specific)
EC numbers: 1.3.1.0
Source identifiers: ModelSEED rxn05448
MetaNetX MNXR134945
